Complex: CREB1-HDAC8 complex
Species: Homo sapiens
Database: CORUM
Description: The histone deacetylase HDAC8, localized in the nucleus of HEK293 cells, is bound to both CREB and PP1. CREB is activated via phosphorylation and inactivated by HDAC8 bound PP1 through dephosphorylation at serine 133 (PMID: 19070599).
Synonyms: CREB-HDAC8 complex
Functions: nucleus; negative regulation of CREB transcription factor activity; histone deacetylase binding
Cell line: HEK293 cells
Purification: coimmunoprecipitation; western blot
Reference: PMID 19070599

Subunits (2):
- CREB1 (cAMP responsive element binding protein 1): Cyclic AMP-responsive element-binding protein 1
- HDAC8 (histone deacetylase 8): Histone deacetylase 8
